Reaction: a mature peptidoglycan strand with 1,6-anhydro-MurNAc terminus (MNXM1091358) + a mature peptidoglycan strand with GlcNAc terminus (MNXM744146) = a mature peptidoglycan (meso-diaminopimelate containing) (MNXM744156)
Not balanced or not checked.
Compounds:
- a mature peptidoglycan strand with 1,6-anhydro-MurNAc terminus (MNXM1091358; seedM:cpd32570), C37H56N7O20*, charge -2, SMILES [*]O[C@H]1[C@H](O)[C@@H](NC(C)=O)[C@H](O[C@@H]2C3COC(O3)[C@H](NC(C)=O)[C@H]2O[C@H](C)C(=O)N[C@@H](C)C(=O)N[C@H](CCC(=O)N[C@@H](CCC[C@@H]([NH3+])C(=O)[O-])C(=O)N[C@H](C)C(=O)[O-])C(=O)[O-])O[C@@H]1CO
- a mature peptidoglycan strand with GlcNAc terminus (MNXM744146; seedM:cpd33538), C37H58N7O21*, charge -2, SMILES [*]O[C@@H]1O[C@H](CO)[C@@H](O[C@@H]2O[C@H](CO)[C@@H](O)[C@H](O)[C@H]2NC(C)=O)[C@H](O[C@H](C)C(=O)N[C@@H](C)C(=O)N[C@H](CCC(=O)N[C@@H](CCC[C@@H]([NH3+])C(=O)[O-])C(=O)N[C@H](C)C(=O)[O-])C(=O)[O-])[C@H]1NC(C)=O
- a mature peptidoglycan (meso-diaminopimelate containing) (MNXM744156; seedM:cpd35534), C74H114N14O41*2, charge -4, SMILES [*]O[C@@H]1O[C@H](CO)[C@@H](O[C@@H]2O[C@H](CO)[C@@H](O[C@@H]3O[C@H](CO)[C@@H](O[C@@H]4O[C@H](CO)[C@@H](O[*])[C@H](O)[C@H]4NC(C)=O)[C@H](O[C@H](C)C(=O)N[C@@H](C)C(=O)N[C@H](CCC(=O)N[C@@H](CCC[C@@H]([NH3+])C(=O)[O-])C(=O)N[C@H](C)C(=O)[O-])C(=O)[O-])[C@H]3NC(C)=O)[C@H](O)[C@H]2NC(C)=O)[C@H](O[C@H](C)C(=O)N[C@@H](C)C(=O)N[C@H](CCC(=O)N[C@@H](CCC[C@@H]([NH3+])C(=O)[O-])C(=O)N[C@H](C)C(=O)[O-])C(=O)[O-])[C@H]1NC(C)=O

The same reaction in each source database:
- ModelSEED: a mature peptidoglycan (meso-diaminopimelate containing) = a mature peptidoglycan strand with 1,6-anhydro-MurNAc terminus + a mature peptidoglycan strand with GlcNAc terminus

Names: peptidoglycan lytic endotransglycosylase
EC numbers: 4.2.2.n2 (peptidoglycan lytic endotransglycosylase)
Source identifiers: ModelSEED rxn45884
MetaNetX MNXR186560
